Category: Mitochondrial di- and tri-carboxylic acid transporter subfamily
Organism: Homo sapiens
Source: scConnect, family

Members (6):
- SLC25A1, SLC25A10, SLC25A11, SLC25A21, SLC25A34, SLC25A35